MNXR175287: alditol:NADP oxidoreductase

Reaction: NAD(P) (MNXM137) + Alditols (MNXM491165) = NAD(P)H (MNXM162231) + Aldoses (MNXM491171)
Not balanced or not checked.
Compounds:
- NAD(P) (MNXM137; metacycM:NAD-P-OR-NOP), C21H25N7O14P2*, charge -1, SMILES [*]O[C@@H]1[C@H](O)[C@@H](COP(=O)([O-])OP(=O)([O-])OC[C@H]2O[C@@H]([N+]3=CC=CC(C(N)=O)=C3)[C@H](O)[C@@H]2O)O[C@H]1N1C=NC2=C(N)N=CN=C21
- Alditols (MNXM491165; seedM:cpd22321), C2H5O2*, charge 0, SMILES [*]C(O)CO
- NAD(P)H (MNXM162231; metacycM:NADH-P-OR-NOP), C21H26N7O14P2*, charge -2, SMILES [*]O[C@@H]1[C@H](O)[C@@H](COP(=O)([O-])OP(=O)([O-])OC[C@H]2O[C@@H](N3C=CCC(C(N)=O)=C3)[C@H](O)[C@@H]2O)O[C@H]1N1C=NC2=C1N=CN=C2N
- Aldoses (MNXM491171; seedM:cpd22323), C2H3O2*, charge 0, SMILES [*]C(O)C=O
EC numbers: 1.1.1.21 (aldose reductase)

The same reaction in each source database:
- ModelSEED rxn19120 (alditol:NADP oxidoreductase; ALDEHYDE-REDUCTASE-RXN.c; ALR2; NADPH-aldopentose reductase; NADPH-aldose reductase; aldehyde reductase; alditol:NAD(P)+ 1-oxidoreductase; alditol:NADP+ 1-oxidoreductase; aldose reductase; polyol dehydrogenase (NADP+)): Alditols + NAD-P-OR-NOP = H+ + Aldoses + NADH-P-OR-NOP
